PAX8 (Homo sapiens): relations recorded in Comparative Toxicogenomics Database
This database curates links between chemicals and genes. Its gene-to-gene pairs are inferred by rule, often only because both genes are linked to the same chemical, so the cited papers may not show a direct effect.

PAX8 has its expression controlled by NOTCH1 [PMID 23594881]; TSHR [PMID 30543897].
PAX8 is affected by 2,2',5,5'-tetrachlorobiphenyl [PMID 36804509]; 5-aza-2'-deoxycytidine [PMID 19524134]; CGP 52608 [PMID 28238834]; Nicotine [PMID 23825647]; Resveratrol [PMID 23557933, 23594881]; all-trans-retinoic acid [PMID 12435636, 16979153, 19524134, 21924320]; aristolochic acid A [PMID 33212167]; bis(2-ethylhexyl) phthalate [PMID 30543897]; bisphenol A [PMID 23238275, 26827900, 31601247, 32156529]; carmustine [PMID 15980968]; cocaine [PMID 12629581]; colforsin daropate hydrochloride [PMID 15961562, 16837620]; ethylparaben [PMID 37690743]; folic acid [PMID 29546377]; lead(0) [PMID 19921347]; mono(2-ethyl-5-hydroxyhexyl) phthalate [PMID 34708313]; mono(2-ethylhexyl) phthalate [PMID 36005737]; paracetamol [PMID 26690555, 29067470, 33387578]; perfluorohexanesulfonic acid [PMID 25812627]; perfluorononanoic acid [PMID 25812627]; perfluorooctane-1-sulfonic acid [PMID 21184528, 25812627]; perfluorooctanoic acid [PMID 22071372, 23399300, 25812627, 34246126]; quercetin [PMID 15309432]; silicon dioxide [PMID 34973136]; sirolimus [PMID 21245298].
PAX8 is affected by urethane [PMID 28818685]; valproic acid [PMID 29154799].
PAX8 is in a complex with RORA.